Relations of Homo sapiens DUSP28 in Comparative Toxicogenomics Database, through Pathway Commons
Pathway Commons computed the links between genes from records about chemicals. Many just mean that two genes share a chemical or a treatment in the cited papers.

DUSP28 has its expression controlled by NOG [PMID 27188386].
DUSP28 is affected by Lactic Acid [PMID 30851411]; all-trans-retinoic acid [PMID 33167477]; aristolochic acid A [PMID 33212167]; benzo[a]pyrene [PMID 27901495]; dorsomorphin [PMID 27188386]; lead(0) [PMID 19921347]; methyl methanesulfonate [PMID 23649840, 26011545]; quercetin [PMID 21632981]; valproic acid [PMID 23179753, 24935251, 25979313, 26272509, 27188386, 28001369 and 1 more].